Phenylpropanoid biosynthesis in Podophyllum peltatum (American mandrake)

Class: Aromatic compound metabolism

Member: Pluviatolide synthase, gene CYP719A24, UniProt L7T720, EC 1.14.19.72
  (-)-matairesinol + reduced [NADPH--hemoprotein reductase] + O2 => (-)-pluviatolide + oxidized [NADPH--hemoprotein reductase] + 2 H2O + H(+) [RHEA:49084] PMID:23161544
  Cofactors: heme
  Location: Membrane; Single-pass membrane protein
  Function: Cytochrome P450 involved in the biosynthesis of etoposide, a chemotherapeutic compound of the topoisomerase inhibitor family (PubMed:23161544). Catalyzes the conversion of matairesinol to pluviatolide (PubMed:23161544).
  Evidence for the pathway: experimental (PMID:23161544)
